Regulon: Glycine regulon
Species: Vibrio splendidus LGP32
Database: RegPrecise 3
Biological process: Glycine metabolism
Effector: Glycine
Regulator family: RF00504
Regulog: Glycine - Vibrionales
Regulator type: RNA regulatory element
Size: 1 genes in 1 operons
Method: comparative genomics reconstruction; positions are relative to the first gene's start codon

Regulated operons:
- glyP. Element: GATGAAGACTGCAGG... at -387 (score 32.8); TGGAGGAACCTCTGG... at -264 (score 66). Genes: glyP (VS_1291): Sodium/glycine symporter GlyP.
